MNXR117300: 3,3'-diiodothyronine 3-deiodinase

Reaction: iodide + 3'-iodo-L-thyronine + Acceptor = a reduced two electron carrier + 3,3'-diiodo-L-thyronine
Not balanced or not checked.
Compounds:
- iodide (MNXM1371248; chebi:16382), I, charge -1, SMILES [I-]
- 3'-iodo-L-thyronine (MNXM1371319; chebi:232695), C15H14INO4, charge 0, SMILES [NH3+][C@@H](CC1=CC=C(OC2=CC=C(O)C(I)=C2)C=C1)C(=O)[O-]
- Acceptor (MNXM8975; keggC:C00028)
- a reduced two electron carrier (MNXM36; metacycM:Donor-H2), H4*, charge 0, SMILES [H][*]([H])([H])[H]
- 3,3'-diiodo-L-thyronine (MNXM732211; chebi:176514), C15H13I2NO4, charge 0, SMILES [NH3+][C@@H](CC1=CC(I)=C(OC2=CC=C(O)C(I)=C2)C=C1)C(=O)[O-]

The same reaction in each source database:
- MetaCyc RXN-12032 (3,3'-diiodothyronine 3-deiodinase): 3,3'-diiodothyronine + a reduced two electron carrier => 3'-monoiodothyronine + an oxidized electron carrier + iodide + H+
- ModelSEED rxn22328 (3,3'-diiodothyronine 3-deiodinase; RXN-12032.c): 2-amino-3-[4-(4-hydroxy-3-iodophenoxy)-3-iodophenyl]propanoic acid + Donor-H2 = H+ + I- + Acceptor + 3'-T1
- ModelSEED rxn22329 (3,3'-diiodothyronine 3-deiodinase; RXN-12032.e): 2-amino-3-[4-(4-hydroxy-3-iodophenoxy)-3-iodophenyl]propanoic acid + Donor-H2 = H+ + I- + Acceptor + 3'-T1
